Ortholog: histone H2B
KEGG ortholog K11252
Symbol: H2B

[Pathways]
Neutrophil extracellular trap formation (map04613)
Alcoholism (map05034)
Viral carcinogenesis (map05203)
Systemic lupus erythematosus (map05322)

[Functional classification]
KEGG Orthology (KO) > Brite Hierarchies > Protein families: genetic information processing > Chromosome and associated proteins
KEGG Orthology (KO) > Brite Hierarchies > Protein families: signaling and cellular processes > Exosome
Chromosome and associated proteins > Eukaryotic type > Nucleosome assembly factors > Histones
Exosome > Exosomal proteins > Exosomal proteins of haemopoietic cells  (B-cell, T-cell, DC-cell, reticulocyte, and mast cell)

[Genes in model organisms]
Homo sapiens (human): 102724334, H2BK1, H2BC26, H2BW1, H2BC1, H2BW2, H2BC5, H2BC3, H2BC18, H2BC12L, H2BC8, H2BC13, H2BC15, H2BC14, H2BC7, H2BC6, H2BC9, H2BC10, H2BC4, H2BC17, H2BC21, H2BC12, H2BC11
Mus musculus (house mouse): H2bc1, H2bc3, H2bc6, H2bc7, H2bc8, H2bc9, H2bc11, H2bc12, H2bc13, H2bc14, H2bc15, H2bc22, H2bc18, H2bc21, H2bc26, H2bc23, H2bc24, H2bc4, H2bl1, H2bw2, H2bc27
Drosophila melanogaster (fruit fly): His2B:CG17949, His2B:CG33868, His2B:CG33870, His2B:CG33872, His2B:CG33874, His2B:CG33876, His2B:CG33878, His2B:CG33880, His2B:CG33882, His2B:CG33884, His2B:CG33886, His2B:CG33888, His2B:CG33890, His2B:CG33892, His2B:CG33894, His2B:CG33896, His2B:CG33898, His2B:CG33900, His2B:CG33902, His2B:CG33904, His2B:CG33906, His2B:CG33908, His2B:CG33910
Caenorhabditis elegans (nematode): his-48, his-41, his-54, his-52, his-44, his-34, his-29, his-8, his-39, his-58, his-62, his-66, his-22, his-20, his-4, his-11, his-15
Saccharomyces cerevisiae (budding yeast): HTB2, HTB1
Arabidopsis thaliana (thale cress): HTB1, AT1G08170, AT2G28720, AT2G37470, AT3G09480, HTB9, HTB11, AT3G53650, AT5G02570, HTB2, HTB4
Rattus norvegicus (rat): H2bc9, H2bc6, H2bc12l1, H2bcl1, H2bc18, H2bc3, H2bw2l, H2bc1, Hist1h2bo, H2bc21, Hist3h2ba, Hist1h2bq, H2bc8, H2bc14, Hist1h2bg, H2bc12, H2bc4, H2bl1, H2bcl2, H2bc27
Danio rerio (zebrafish): si:ch73-368j24.10, si:dkey-23a13.16, si:dkey-261m9.19, zgc:173585, ano9a, zgc:173587, LOC100329290, unm_sa38659, si:dkey-108k21.11, LOC100334559, LOC100334869, si:dkey-23a13.22, si:ch1073-159d7.6, LOC108179079, LOC137489377, LOC137489379, LOC141375023, hist2h2l, h2bk1, zgc:114046, si:ch211-113a14.28, si:dkey-261m9.6, si:ch73-368j24.9, si:ch73-368j24.8, zgc:194989
Schizosaccharomyces pombe (fission yeast): htb1
Oryza sativa japonica (Japanese rice): H2B1, 134336365, 136356920, H2B.10, H2B.7, H2B.6, H2B.5, H2B.3, H2B.4, H2B.11, H2B.9, H2B.2, 9268195

[References]
Howell SJ et al. Antimicrobial polypeptides of the human colonic epithelium. Peptides 24:1763-70 (2003) doi:10.1016/j.peptides.2003.07.028
Ying HQ et al. Relationship of SNP of H2BFWT gene to male infertility in a Chinese population with idiopathic spermatogenesis impairment. Biomarkers 17:402-6 (2012) doi:10.3109/1354750X.2012.677066
